ModelSEED biochemistry: compounds

(S)-isodihydrodehydrodiconiferyl alcohol (cpd38407): formula C20H24O6, charge 0; SMILES COc1cc(C[C@H](CO)c2cc(/C=C/CO)cc(OC)c2O)ccc1O; InChIKey NKGIDUKYPKQLIB-NHZBNJEXSA-N; ChEBI 143259; reaction: NADPH + H+ + (-)-DCA <=> NADP + (S)-isodihydrodehydrodiconiferyl alcohol (rxn54662)
(R)-isodihydrodehydrodiconiferyl alcohol (cpd38408): formula C20H24O6, charge 0; SMILES COc1cc(C[C@@H](CO)c2cc(/C=C/CO)cc(OC)c2O)ccc1O; InChIKey NKGIDUKYPKQLIB-BWPKMQGJSA-N; ChEBI 143260; reaction: NADPH + H+ + (+)-DCA <=> NADP + (R)-isodihydrodehydrodiconiferyl alcohol (rxn54742)
(S)-tetrahydrodehydrodiconiferyl alcohol (cpd38409): formula C20H26O6, charge 0; SMILES COc1cc(C[C@H](CO)c2cc(CCCO)cc(OC)c2O)ccc1O; InChIKey QTGXBVBJDIWUBL-OAHLLOKOSA-N; ChEBI 143262; reaction: NADPH + H+ + (2R,3S)-dihydrodehydrodiconiferyl alcohol <=> NADP + (S)-tetrahydrodehydrodiconiferyl alcohol (rxn54743)
(R)-tetrahydrodehydrodiconiferyl alcohol (cpd38410): formula C20H26O6, charge 0; SMILES COc1cc(C[C@@H](CO)c2cc(CCCO)cc(OC)c2O)ccc1O; InChIKey QTGXBVBJDIWUBL-HNNXBMFYSA-N; ChEBI 143263; reaction: NADPH + H+ + (2S,3R)-dihydrodehydrodiconiferyl alcohol <=> NADP + (R)-tetrahydrodehydrodiconiferyl alcohol (rxn54744)
(S)-norcodamine (cpd38411): formula C19H24NO4, charge 1; SMILES COc1cc2c(cc1O)[C@H](Cc1ccc(OC)c(OC)c1)[NH2+]CC2; InChIKey YUUVQMNYXHZRSK-HNNXBMFYSA-O; ChEBI 143271; reaction: S-Adenosyl-L-methionine + (S)-Nororientaline <=> S-Adenosyl-homocysteine + H+ + (S)-norcodamine (rxn49463)
N-acetyl-beta-D-glucosaminyl-(1->6)-N-acetyl-alpha-D-glucosaminyl-L-serine residue (cpd38412): formula C19H32N3O12R2, charge 1; SMILES *[NH2+][C@@H](CO[C@H]1O[C@H](CO[C@@H]2O[C@H](CO)[C@@H](O)[C@H](O)[C@H]2NC(C)=O)[C@@H](O)[C@H](O)[C@H]1NC(C)=O)C(*)=O; ChEBI 143272
(indol-3-yl)butanoyl-L-glutamine (cpd38413): formula C17H20N3O4, charge -1; SMILES NC(=O)CC[C@H](NC(=O)CCCc1c[nH]c2ccccc12)C(=O)[O-]; InChIKey DGZSVIAYDFRXQW-AWEZNQCLSA-M; synonyms (2S)-5-amino-2-[4-(1H-indol-3-yl)butanoylamino]-5-oxopentanoate; N(2)-[4-(1H-indol-3-yl)butanoyl]-L-glutaminate; ChEBI 143275; reaction: ATP + L-Glutamine + Indolebutyric acid <=> PPi + AMP + H+ + (indol-3-yl)butanoyl-L-glutamine (rxn54747)
4-(2,4-dichlorophenoxy)butanoyl-L-glutamine (cpd38415): formula C15H17Cl2N2O5, charge -1; SMILES NC(=O)CC[C@H](NC(=O)CCCOc1ccc(Cl)cc1Cl)C(=O)[O-]; InChIKey KDJOGNVMKQDCJK-NSHDSACASA-M; synonyms (2S)-5-amino-2-[4-(2,4-dichlorophenoxy)butanoylamino]-5-oxopentanoate; N(2)-[4-(2,4-dichlorophenoxy)butanoyl]-L-glutaminate; ChEBI 143278; reaction: ATP + L-Glutamine + 2,4-DB <=> PPi + AMP + H+ + 4-(2,4-dichlorophenoxy)butanoyl-L-glutamine (rxn54748)
O-(N-acetyl-alpha-D-glucosaminyl)-L-serine residue (cpd38416): formula C11H19N2O7R2, charge 1; SMILES *[NH2+][C@@H](CO[C@H]1O[C@H](CO)[C@@H](O)[C@H](O)[C@H]1NC(C)=O)C(*)=O; ChEBI 143279
(indol-3-yl)butanoyl-L-cysteine (cpd38417): formula C15H17N2O3S, charge -1; SMILES O=C(CCCc1c[nH]c2ccccc12)N[C@@H](CS)C(=O)[O-]; InChIKey LXMVSQPUILWDOQ-ZDUSSCGKSA-M; synonyms N-[4-(1H-indol-3-yl)butanoyl]-L-cysteinate; ChEBI 143280; reaction: ATP + L-Cysteine + Indolebutyric acid => PPi + AMP + H+ + (indol-3-yl)butanoyl-L-cysteine (rxn54750)
L-gamma-glutamyl-(3R)-L-beta-ethynylserine (cpd38420): formula C10H13N2O6, charge -1; SMILES C#C[C@@H](O)[C@H](NC(=O)CC[C@H]([NH3+])C(=O)[O-])C(=O)[O-]; InChIKey KTLVUFLBLWWBNE-BBVRLYRLSA-M; ChEBI 143287; reaction: O2 + 2-Oxoglutarate + L-gamma-glutamyl-L-propargylglycine => CO2 + Succinate + L-gamma-glutamyl-(3R)-L-beta-ethynylserine (rxn54756)
2-methyloctadecanoate (cpd38422): formula C19H37O2, charge -1; SMILES CCCCCCCCCCCCCCCCC(C)C(=O)[O-]; InChIKey GBZDALHFANHWOF-UHFFFAOYSA-M; synonyms 2-methyloctadecanoate(1-); 2-methylstearate; ChEBI 143530; reaction: H2O + 2-methyloctadecanoyl-CoA => CoA + H+ + 2-methyloctadecanoate (rxn54762)
2-methyloctadecanoyl-CoA (cpd38423): formula C40H68N7O17P3S, charge -4; SMILES CCCCCCCCCCCCCCCCC(C)C(=O)SCCNC(=O)CCNC(=O)[C@H](O)C(C)(C)COP(=O)([O-])OP(=O)([O-])OC[C@H]1O[C@@H](n2cnc3c(N)ncnc32)[C@H](O)[C@@H]1OP(=O)([O-])[O-]; InChIKey BKWDZUVHXBVCDT-WFSMWQGZSA-J; synonyms 2-methyloctadecanoyl-CoA(4-); ChEBI 143531; reaction: H2O + 2-methyloctadecanoyl-CoA => CoA + H+ + 2-methyloctadecanoate (rxn54762)
prostaglandin F2alpha-CoA (cpd38424): formula C41H64N7O20P3S, charge -4; SMILES CCCCC[C@H](O)/C=C/[C@@H]1[C@@H](C/C=C\CCCC(=O)SCCNC(=O)CCNC(=O)[C@H](O)C(C)(C)COP(=O)([O-])OP(=O)([O-])OC[C@H]2O[C@@H](n3cnc4c(N)ncnc43)[C@H](O)[C@@H]2OP(=O)([O-])[O-])[C@@H](O)C[C@H]1O; InChIKey SQSDFKGORGQPEL-XIAPILJESA-J; ChEBI 143532; reaction: H2O + prostaglandin F2alpha-CoA => CoA + H+ + PGF2a (rxn54763)
2,6-dimethylheptanoate (cpd38425): formula C9H17O2, charge -1; SMILES CC(C)CCCC(C)C(=O)[O-]; InChIKey MDAPKSVKYITQHQ-UHFFFAOYSA-M; synonyms 2,6-dimethylheptanoic acid(1-); ChEBI 143533; reaction: H2O + 2,6-dimethylheptanoyl-CoA => CoA + H+ + 2,6-dimethylheptanoate (rxn54764)
S-acyl-L-cysteine residue (cpd38426): formula C4H5NO2R3S, charge 1; SMILES *[NH2+][C@@H](CSC(*)=O)C(*)=O; ChEBI 143535
O-octanoyl-L-threonine residue (cpd38427): formula C12H22NO3R2, charge 1; SMILES *[NH2+][C@H](C(*)=O)[C@@H](C)OC(=O)CCCCCCC; synonyms O-capryloyl-L-threonine residue; ChEBI 143547
O-octanoyl-L-serine residue (cpd38428): formula C11H20NO3R2, charge 1; SMILES *[NH2+][C@@H](COC(=O)CCCCCCC)C(*)=O; synonyms O-capryloyl-L-serine residue; ChEBI 143548
O-decanoyl-L-serine residue (cpd38429): formula C13H24NO3R2, charge 1; SMILES *[NH2+][C@@H](COC(=O)CCCCCCCCC)C(*)=O; synonyms O-caprinoyl-L-serine residue; ChEBI 143549
an anthocyanidin (cpd38438): formula C15H8O5R2, charge 0; SMILES *c1cc(-c2[o+]c3cc(O)cc([O-])c3cc2O)cc(*)c1O; ChEBI 143576; reaction: UDP-glucose + an anthocyanidin <=> UDP + H+ + an anthocyanidin 3-O-beta-D-glucoside (rxn49327)
alpha-D-Gal-(1->4)-beta-D-Gal-(1<->1')-Cer (cpd38440): formula C16H27NO13R2, charge 0; SMILES *C(=O)N[C@@H](CO[C@@H]1O[C@H](CO)[C@H](O[C@H]2O[C@H](CO)[C@H](O)[C@H](O)[C@H]2O)[C@H](O)[C@H]1O)[C@@H](*)O; synonyms (alpha,beta)-digalactosylceramide; alpha-D-Gal-(1->4)-beta-D-Gal-(1<->1')-N-acyl sphingoid base; alpha-D-Gal-(1->4)-beta-D-Gal-(1<->1')-ceramide; ChEBI 143594; reaction: UDP-D-galactopyranose + beta-D-Gal-(1<->1')-Cer <=> UDP + H+ + alpha-D-Gal-(1->4)-beta-D-Gal-(1<->1')-Cer (rxn54785)
alpha-D-Gal-(1->4)-beta-D-Gal-(1<->1')-Cer(d18:1(4E)) (cpd38441): formula C31H56NO13R, charge 0; SMILES *C(=O)N[C@@H](CO[C@@H]1O[C@H](CO)[C@H](O[C@H]2O[C@H](CO)[C@H](O)[C@H](O)[C@H]2O)[C@H](O)[C@H]1O)[C@H](O)/C=C/CCCCCCCCCCCCC; synonyms Galabiosylceramide(d18:1(4E)); alpha-D-Gal-(1->4)-beta-D-Gal-(1<->1')-N-acylsphing-4E-enine; alpha-D-Gal-(1->4)-beta-D-Gal-(1<->1')-N-acylsphingosine; ChEBI 143595; reaction: Cerebroside + UDP-D-galactopyranose <=> UDP + H+ + alpha-D-Gal-(1->4)-beta-D-Gal-(1<->1')-Cer(d18:1(4E)) (rxn54789)
sodorifen (cpd38442): formula C16H26, charge 0; SMILES C=C1[C@@H](C)[C@]2(C)C(C)=C(C)[C@@](C)([C@H]2C)[C@H]1C; InChIKey GXPHTJFKVOCWKQ-SJDUDGTJSA-N; synonyms (1R,2S,4R,5S,8-anti)-1,2,4,5,6,7,8-heptamethyl-3-methylenebicyclo[3.2.1]oct-6-ene; (1S,2R,8S)-1,2,4,5,6,7,8-heptamethyl-3-methylenebicyclo[3.2.1]oct-6-ene; 8-anti-1,2,4,5,6,7,8-heptamethyl-3-methylenebicyclo[3.2.1]oct-6-ene; MetaCyc CPD-22334; ChEBI 143611; reaction: pre-sodorifen diphosphate <=> PPi + sodorifen (rxn54803)
(8S,9S)-5-glyceryldeoxycytidine 5'-phosphate residue (cpd38444): formula C13H19N3O9PR2, charge -1; SMILES *O[C@H]1C[C@H](n2cc(C[C@H](O)[C@@H](O)CO)c(N)nc2=O)O[C@@H]1COP(*)(=O)[O-]; synonyms 5-(1-[(3S,4S)-2, 3, 4-trihydroxybutyl])-2'-deoxycytidine 5'-monophosphate residue; ChEBI 143613
(8S,9R)-5-glyceryldeoxycytidine 5'-phosphate residue (cpd38445): formula C13H19N3O9PR2, charge -1; SMILES *O[C@H]1C[C@H](n2cc(C[C@@H](O)[C@@H](O)CO)c(N)nc2=O)O[C@@H]1COP(*)(=O)[O-]; synonyms 5-(1-[(3S,4R)-2, 3, 4-trihydroxybutyl])-2'-deoxycytidine 5'-monophosphate residue; ChEBI 143614
5-methylaminomethyl-2-(Se-phospho)selenouridine 5'-monophosphate residue (cpd38448): formula C11H15N3O10P2R2Se, charge -2; SMILES *O[C@H]1[C@@H](O)[C@H](n2cc(C[NH2+]C)c(=O)nc2[Se]P(=O)([O-])[O-])O[C@@H]1COP(*)(=O)[O-]; ChEBI 143702
7-epi-cylindrospermopsin (cpd38452): formula C15H21N5O7S, charge 0; SMILES C[C@H]1[C@@H](OS(=O)(=O)[O-])C[C@@H]2C[C@H]([C@H](O)c3cc(=O)[nH]c(=O)[nH]3)[NH+]=C3NC[C@H]1N32; InChIKey LHJPHMKIGRLKDR-YUQKHPEDSA-N; MetaCyc CPD-22145; ChEBI 143707; reaction: O2 + 2-Oxoglutarate + 7-deoxycylindrospermopsin => CO2 + Succinate + 7-epi-cylindrospermopsin (rxn55093)
Fe(III)-C-5-deoxy-beta-D-glucosyl-enterobactin (cpd38455): formula C36H31FeN3O20, charge -3; SMILES O=C1N[C@H]2COC(=O)[C@@H]3COC(=O)[C@H](COC2=O)NC(=O)c2cc([C@@H]4O[C@H](CO)[C@@H](O)[C@H](O)[C@H]4O)cc4c2[O][Fe-3]25([O]c6cccc1c6[O]2)([O]c1cccc(c1[O]5)C(=O)N3)[O]4; InChIKey UJGYDVQMCBVHLD-LNWNQGHSSA-N; synonyms ferric MGE; ferric-MGE; iron(III)-[monoglucosyl-enterobactin] complex; MetaCyc CPD-21610; ChEBI 143772; reaction: H2O + Fe(III)-C-5-deoxy-beta-D-glucosyl-enterobactin <=> H+ + Fe(III)-{di[N-(2,3-dihydroxybenzoyl)-L-seryl]-N-(C-5-[deoxy-beta-D-glucosyl]-2,3-dihydroxybenzoyl)-L-serine} (rxn54863)
valerianol (cpd38462): formula C15H26O, charge 0; SMILES C[C@@H]1CCC=C2CC[C@@H](C(C)(C)O)C[C@]21C; InChIKey MQWIFDHBNGIVPO-KYOSRNDESA-N; synonyms (+)-valerianol; 2-[(2R,8R,8aS)-8,8a-dimethyl-1,2,3,4,6,7,8,8a-octahydro-naphthalenyl]-propanol; 2-[(2R,8R,8aS)-8,8a-dimethyl-1,2,3,4,6,7,8,8a-octahydronaphthalen-2-yl]propan-2-ol; kusenol; kusunol; MetaCyc CPD-22153; ChEBI 143779; reaction: H2O + Farnesyldiphosphate => PPi + valerianol (rxn54871)
c-di-UMP (cpd38465): formula C18H20N4O16P2, charge -2; SMILES O=c1ccn([C@@H]2O[C@@H]3COP(=O)([O-])O[C@H]4[C@@H](O)[C@H](n5ccc(=O)[nH]c5=O)O[C@@H]4COP(=O)([O-])O[C@H]3[C@H]2O)c(=O)[nH]1; InChIKey ADHSUZMEJHOWOL-NCOIDOBVSA-L; synonyms c-di-UMP(2-); ChEBI 143807; reaction: 2 UTP <=> 2 PPi + c-di-UMP (rxn54882)
3',3'-cUAMP (cpd38466): formula C19H21N7O14P2, charge -2; SMILES Nc1ncnc2c1ncn2[C@@H]1O[C@@H]2COP(=O)([O-])O[C@H]3[C@@H](O)[C@H](n4ccc(=O)[nH]c4=O)O[C@@H]3COP(=O)([O-])O[C@H]2[C@H]1O; InChIKey CYVLWDUVMGUTIY-KPKSGTNCSA-L; synonyms cyclic UMP-AMP(2-); ChEBI 143809; reaction: ATP + UTP <=> 2 PPi + 3',3'-cUAMP (rxn54876)
cyclic AMP-AMP-GMP (cpd38467): formula C30H33N15O19P3, charge -3; SMILES Nc1nc2c(ncn2[C@@H]2O[C@@H]3COP(=O)([O-])O[C@H]4[C@@H](O)[C@H](n5cnc6c(N)ncnc65)O[C@@H]4COP(=O)([O-])O[C@H]4[C@@H](O)[C@H](n5cnc6c(N)ncnc65)O[C@@H]4COP(=O)([O-])O[C@H]3[C@H]2O)c(=O)[nH]1; InChIKey OCQIWYNXZJSERX-ZQWUJQRXSA-K; synonyms 3',3',3'-cAAG; 3',3',3'-cAAGMP(3-); cyclic A(3'-5')pA(3'-5')pG(3'-5')p(3-); ChEBI 143810; reaction: 2 ATP + GTP <=> 3 PPi + cyclic AMP-AMP-GMP (rxn54881)
cyclic CMP-UMP (cpd38468): formula C18H21N5O15P2, charge -2; SMILES Nc1ccn([C@@H]2O[C@@H]3COP(=O)([O-])O[C@H]4[C@@H](O)[C@H](n5ccc(=O)[nH]c5=O)O[C@@H]4COP(=O)([O-])O[C@H]3[C@H]2O)c(=O)n1; InChIKey ZYYFMINQGWQYTI-NCOIDOBVSA-L; synonyms c-CUMP(2-); ChEBI 143811; reaction: CTP + UTP <=> 2 PPi + cyclic CMP-UMP (rxn54883)
L-cystine-bis-glycine (cpd38469): formula C10H18N4O6S2, charge 0; SMILES [NH3+][C@@H](CSSC[C@H]([NH3+])C(=O)NCC(=O)[O-])C(=O)NCC(=O)[O-]; InChIKey KDJVKDYFFTWHBO-WDSKDSINSA-N; synonyms L-cys-bis-gly; L-cysteinylglycine disulfide dizwitterion; L-cystine-bis-glycine dizwitterion; ChEBI 143812; reaction: 2 H2O + L-cystine-bis-glycine <=> 2 Glycine + L-Cystine (rxn54888)
5-methoxyuridine 5'-phosphate residue (cpd38470): formula C10H12N2O9PR2, charge -1; SMILES *O[C@H]1[C@@H](O)[C@H](n2cc(OC)c(=O)[nH]c2=O)O[C@@H]1COP(*)(=O)[O-]; synonyms mo5U residue; ChEBI 143860
N-dodecanoyl-heptadecasphing-4-enine-1-phosphoethanolamine (cpd38471): formula C31H63N2O6P, charge 0; SMILES CCCCCCCCCCCC/C=C/[C@@H](O)[C@H](COP(=O)([O-])OCC[NH3+])NC(=O)CCCCCCCCCCC; InChIKey ZIEWVPJUBVRCAL-DQBIDPIGSA-N; synonyms CPE (d17:1/12:0); N-lauroyl-D-D-erythro-heptadecasphingosyl phosphoethanolamine; ceramide(d17:1/12:0) 1-phosphoethanolamine; ChEBI 143864; reaction: N-dodecanoyl-heptadecasphing-4-enine-1-phosphoethanolamine <=> Aminoethanol + N-dodecanoyl-heptadecasphing-4-enine-1,3-cyclic phosphate (rxn54899)